(4E)-6-methylhept-4-enoyl-CoA (cpd48055) in ModelSEED biochemistry

formula C29H44N7O17P3S, charge -4, mass 887.685; SMILES CC(C)/C=C/CCC(=O)SCCNC(=O)CCNC(=O)[C@H](O)C(C)(C)COP(=O)([O-])OP(=O)([O-])OC[C@H]1O[C@@H](n2cnc3c(N)ncnc32)[C@H](O)[C@@H]1OP(=O)([O-])[O-]; InChIKey MHWRZCDPNHYTGC-GAYVYFSJSA-J

MetaCyc CPD-23341

Formed in:
- ATP + CoA + (4E)-6-methylhept-4-enoate <=> ADP + Phosphate + (4E)-6-methylhept-4-enoyl-CoA (rxn59593)
Consumed in:
- Vanillylamine + (4E)-6-methylhept-4-enoyl-CoA <=> CoA + H+ + nornorcapsaicin (rxn57376)